Pathway figure: Gut-liver transport systems and pathways involved in the potential lithogenic effects of bempedoic acid
Paper: Bempedoic acid within the phase ternary diagram governing biliary cholesterol solubilization and gallstone risk. Agostino Di Ciaula, et al. J Lipid Res. 2026 Jun;67(6). PMC13273690, F5
Possible Homo sapiens genes, matched automatically to the figure's text: NPC1L1, ABCG5, ABCG8, ABCB4, ABCB11

Caption: Gut-liver transport systems and pathways involved in the potential lithogenic effects of bempedoic acid. The cartoon connects the transport of cholesterol, bile acids (conjugates linked to the red star), phospholipids, and glutathione at the level of enterocyte (in the terminal ileum), portal vein, basolateral side of the hepatocyte, and bile canaliculus. Transport of lipid LDL-cholesterol and HDL-cholesterol from arterial blood is also shown. See text for details. The potential effects of bempedoic acid involve several pathways, which include increased function (red circles, white arrow ↑) and decreased function (red circles, black arrow ↓) at the level of transporter in enterocyte/hepatocytes, and nuclear receptors in hepatocytes. In synthesis, bempedoic acid is able to increase the expression of ABCG5 and ABCG8 genes (i.e., increased cholesterol efflux via the transporter ABCG5/8 in the canalicular space), to inhibit the activity of the Cyp7a1 gene (i.e., decreased bile acid synthesis due to reduced function of the rate-limiting enzyme CY7A1 leading to bile acid synthesis), to inhibit bile acid transport (inhibition of bile salts uptake from portal blood flow through OATP1B1 and OATP1B3), to inhibit MRP1 (i.e., inhibition of bile acid-independent bile flow and of glutathione efflux at the basolateral membrane), to increase FXR transcriptional activity and to suppress PXR activation, with multi-level effects on bile acid/lipid homeostasis, gallbladder motility, and bile lithogenicity. Legend: NPC1L1, Niemann-Pick C1-Like 1; ABCG5/8, ATP-binding cassette sub-family G member five-eighths; Cyp7a1, Cholesterol 7α-hydroxylase; FXR, Farnesoid X receptor; PXR, Pregnane X receptor; OATP, Organic Anion Transporting Polypeptide; OAT, Organic Anion Transporter; MRP, Multidrug Resistance-associated Protein; LRP, The multifunctional, α2-macroglobulin/LDL receptor-related protein (LRP) is the chylomicron remnant receptor. Created in https://BioRender.com
